Operon: rnlAB
Species: Escherichia coli K-12 MG1655
Database: RegulonDB 14.5
Location: 2765918-2767355, forward strand
Promoter sequences: the transcription start is the capital letter

Genes in order:
1. rnlA (b2630): CP4-57 prophage; RNase LS, toxin of the RnlAB toxin-antitoxin system
2. rnlB (b2631): CP4-57 prophage; antitoxin RnlB

Transcription units:
- rnlB, from promoter rnlBp1 (sigma24), start -277 from rnlB, sequence cctgactactgtatgttactttatcctgaactacgcaccattgaaggtgtcttaaaaagtAagatgagtgggttaggcatg. Weak evidence, PMID 16336047.
- rnlA, rnlB, from promoter rnlAp2 (sigma70), start -24 from rnlA, sequence caggtggctaaatttagcaaatcaatacacttcaggggggtattattgtagagtttccccAtatgtttctatgggatccag; repressed by IscR. Weak evidence, PMID 20980243.
- rnlA, from promoter rnlAp1 (sigma32), start -12 from rnlA, sequence tttagcaaatcaatacacttcaggggggtattattgtagagtttccccatatgtttctatGggatccaggaaatgacaatc. Weak evidence, PMID 16818608.
- rnlB, from promoter rnlBp2 (sigma70), start -124 from rnlB, sequence tttgcagctactcttagaccggaacagattaacatcatcagcacagcctatactttttttAatgtggaacgtcattctctg. Weak evidence, PMID 20421606.
